Organism: Heterogeomys hispidus (Hispid pocket gopher) (Orthogeomys hispidus)

Member: Cytochrome c oxidase subunit 1, gene MT-CO1, UniProt Q6EGI3, EC 7.1.1.9
  4 Fe(II)-[cytochrome c] + O2 + 8 H(+)(in) => 4 Fe(III)-[cytochrome c] + 2 H2O + 4 H(+)(out) [RHEA:11436]
  Cofactors: heme, Cu cation
  Location: Mitochondrion inner membrane; Multi-pass membrane protein
  Evidence for the pathway: by similarity

Pathway: oxidative phosphorylation (energy metabolism) in Heterogeomys hispidus (Hispid pocket gopher) (Orthogeomys hispidus).
